Dicofol
Homo sapiens, Comparative Toxicogenomics Database, MeSH D004010

Dicofol results in increased activity of protein:
- ESR1, ESR2 (PMID 15064155)
- NR1I3 (PMID 28927721)

Dicofol binds to protein:
- AR, ESR1 (PMID 15253041)

Dicofol results in decreased activity of protein:
- CYP19A1 (PMID 10806373)
- DIO1 (PMID 29228274)

Interactions in context:
- Dicofol binds to and affects the folding of ALB protein (PMID 34656558)
- Dicofol inhibits the reaction [Dihydrotestosterone results in increased expression of AR mRNA] (PMID 21310686)
- Dicofol inhibits the reaction [Metribolone results in increased activity of AR protein] (PMID 18324785)
- Dihydrotestosterone inhibits the reaction [Dicofol results in increased activity of AR protein] (PMID 15064155)
- Dicofol binds to and results in increased activity of ESR1 protein (PMID 10789375, 16337670, 29162470)
- Dicofol inhibits the reaction [IYD protein results in increased metabolism of Monoiodotyrosine] (PMID 33352258)
- Dicofol binds to and results in increased activity of NR1I2 protein (PMID 21115097)

Effects on cell and tissue processes:
- Dicofol results in increased cellular response to DNA damage stimulus, in HCT116 Cells (PMID 19591892)
- Dicofol results in increased cellular response to DNA damage stimulus, in Hep G2 Cells (PMID 19591892)
- Dicofol results in increased positive regulation of cell death, in Trophoblasts, Cells, Cultured (PMID 40434365)
